GFOD1 (Homo sapiens): relations recorded in Comparative Toxicogenomics Database
Pathway Commons computed the links between genes from records about chemicals. Many just mean that two genes share a chemical or a treatment in the cited papers.

GFOD1 has its expression controlled by INS [PMID 28628672]; NOG [PMID 27188386]; TGFB1 [PMID 30165855].
GFOD1 is affected by (+)-catechin [PMID 24763279]; 15-acetyldeoxynivalenol [PMID 23792671]; 17beta-estradiol [PMID 30165855, 31614463]; 3-isobutyl-1-methyl-7H-xanthine [PMID 28628672]; 4,4'-sulfonyldiphenol [PMID 31601247]; Aflatoxin B2 alpha [PMID 30157460]; Arsenic [PMID 25304211]; N(alpha)-methyl-L-tryptophan [PMID 31054353]; Resveratrol [PMID 23557933]; Vitamin E [PMID 19244175]; aflatoxin B1 [PMID 27153756, 30157460]; all-trans-retinoic acid [PMID 33167477]; amiodarone [PMID 19774075]; antimycin A [PMID 33512557]; benzo[a]pyrene [PMID 20064835, 22316170, 26001963, 27901495]; bis(2-chloroethyl) sulfide [PMID 12884408]; bis(2-ethylhexyl) phthalate [PMID 31163220]; bisphenol A [PMID 20678512, 27685785, 28505145, 29097150, 31601247]; bisphenol F [PMID 28628672]; cisplatin [PMID 27392435]; cyclosporin A [PMID 20106945]; dexamethasone [PMID 28628672]; diethyl maleate [PMID 33545341]; dorsomorphin [PMID 27188386]; indometacin [PMID 28628672].
GFOD1 is affected by kojic acid [PMID 16595896]; propanal [PMID 26079696]; quercetin [PMID 21632981]; silicon dioxide [PMID 25895662]; temozolomide [PMID 31758290]; tunicamycin [PMID 33545341]; urethane [PMID 28818685]; valproic acid [PMID 22083351, 23179753, 25979313, 26272509, 27188386, 28001369 and 1 more].